A compound

## Properties
- Formula: C45H76O2
- Exact mass: 648.5845
- Mol weight: 649.08

## Classification
- Lipids > ST  Sterol lipids > ST01 Sterols > ST0102 Steryl esters

This compound is Cholesteryl linoleate.
KEGG compound C15441
Also called: (Z,Z)-(3beta)-Cholest-5-en-3-ol 9,12-octadecadienoate

## Cross-references
- CAS: 604-33-1
- PubChem: 17396438
- ChEBI: 41509
- LIPIDMAPS: LMST01020008
- PDB-CCD: CLL[PDBj]
- NIKKAJI: J150.304I
